gimeracil
organism not stated, Comparative Toxicogenomics Database, MeSH C104201

Gimeracil results in decreased activity of protein:
- DPYD (PMID 12044515)
